Coumaphos
Danio rerio, Comparative Toxicogenomics Database, MeSH D003372

Interactions in context:
- Coumaphos inhibits the reaction [[6-fluorotestosterone co-treated with Norgestrel] binds to and results in increased activity of AR protein] (PMID 33049310)
- Coumaphos binds to and results in increased activity of ESR2A protein (PMID 33049310)
- Coumaphos binds to and results in increased activity of ESR2B protein (PMID 33049310)
